The MAPK signaling pathway in heart failure
The Role of the MAPK Signaling Pathway in Cardiovascular Disease: Pathophysiological Mechanisms and Clinical Therapy. Xueyang Wang, et al. Int J Mol Sci. 2025 Mar;26(6). PMC11942496, F1

The role of the MAPK signaling pathway in heart failure. The figure illustrates the function of the MAPK signaling pathway in heart failure. Members of the MAPK family have the capacity to induce or exacerbate heart failure through a range of potential pathophysiological mechanisms, the most significant of which include the promotion of myocardial fibrosis and the induction of myocardial hypertrophy. In recent years, there has been an increasing recognition of the impact on ventricular remodeling in cardiomyocytes and the indirect hindrance of cardioprotective functions. While MAPK signaling pathways may be involved in the development of heart failure, they do not constitute the primary causative agents. The MAPK signaling pathway can promote the proliferation of myocardial fibroblasts and the development of myocardial fibrosis, which can ultimately result in heart failure. Additionally, the MAPK signaling pathway has been observed to enhance cardiac hypertrophy and ventricular remodeling in cardiomyocytes, which can also contribute to heart failure. However, it is important to note that the MAPK pathway can also inhibit the function of heart protection, thereby leading to heart failure

Automatic matches of the figure's words to Homo sapiens gene names (unchecked): MAP3K8, MAP3K4, DAPK3, MAP3K12, DLK1, MAP3K1, MAP3K2, MAP3K3, MAP3K5, MAP3K6, MAP3K7, MAP3K9, MAP3K10, MAP3K11, MAP3K13, MAP3K14, MAP3K15, MAP3K19, MAP3K20, MAP3K21, ARAF, BRAF, RAF1, TAOK1, TAOK2, TAOK3, RNASE3, MAP2K2, MAP2K1, MAP2K4, MAP2K7, MAP2K3, MAP2K6, MAPK1, MAPK3, MAPK8, MAPK9, MAPK10, CRK, MAPK14, AIMP2, GRAP2, AHSA1, POLDIP2, MAPK11, MAPK12, MAPK13
